Organism: Homo sapiens
Location: Cell membrane; Single-pass type I membrane protein
General function: Involved in calcium ion binding
Specific function: Potential calcium-dependent cell-adhesion protein. May be involved in the establishment and maintenance of specific neuronal connections in the brain
Domains: Cadherin (PF00028), Cadherin_2 (PF08266)

Associated metabolites
Calcium

Gene Ontology
Component: cell part; membrane; plasma membrane
Function: ion binding; cation binding; metal ion binding; binding; calcium ion binding
Process: cellular process; cell adhesion; cell-cell adhesion; homophilic cell adhesion

References
PMID 15489334, PMID 9199196, PMID 10380929

Protein: Protocadherin gamma-B4 (gene PCDHGB4, UniProt Q9UN71, HMDBP07925, locus 5q31); also called Cadherin-20, Fibroblast cadherin-2, PCDH-gamma-B4